Type: protein
Organism: Homo sapiens

Curated causal relations that act on it:
CDK1 (Cyclin-dependent kinase 1) up-regulates the activity of [this protein] by phosphorylation.
  Evidence (PMID 30925160): CK1a1, JNK1 and CDK1 had the highest site-specific activity for ORP4L, while CDK1, GSK3a, CK1a1 and GSK3b showed the highest specificity for the site when corrected for background activity with ORP4L-S4A. Because of the complexity of the serine/proline-rich site, we did not determine which serine(s) in ORP4L were phosphorylated by candidate kinases. We conclude that phosphorylation of a unique serine/proline motif in the ORD induces a conformation change in ORP4L that enhances interaction with vimentin and cholesterol extraction from membranes.

CSNK1A1 (Casein kinase I isoform alpha) up-regulates the activity of [this protein] by phosphorylation.
  Evidence (PMID 30925160): CK1a1, JNK1 and CDK1 had the highest site-specific activity for ORP4L, while CDK1, GSK3a, CK1a1 and GSK3b showed the highest specificity for the site when corrected for background activity with ORP4L-S4A. Because of the complexity of the serine/proline-rich site, we did not determine which serine(s) in ORP4L were phosphorylated by candidate kinases. We conclude that phosphorylation of a unique serine/proline motif in the ORD induces a conformation change in ORP4L that enhances interaction with vimentin and cholesterol extraction from membranes.

GSK3A (Glycogen synthase kinase-3 alpha) up-regulates the activity of [this protein] by phosphorylation.
  Evidence (PMID 30925160): CK1a1, JNK1 and CDK1 had the highest site-specific activity for ORP4L, while CDK1, GSK3a, CK1a1 and GSK3b showed the highest specificity for the site when corrected for background activity with ORP4L-S4A. Because of the complexity of the serine/proline-rich site, we did not determine which serine(s) in ORP4L were phosphorylated by candidate kinases. We conclude that phosphorylation of a unique serine/proline motif in the ORD induces a conformation change in ORP4L that enhances interaction with vimentin and cholesterol extraction from membranes.

GSK3B (Glycogen synthase kinase-3 beta) up-regulates the activity of [this protein] by phosphorylation.
  Evidence (PMID 30925160): CK1a1, JNK1 and CDK1 had the highest site-specific activity for ORP4L, while CDK1, GSK3a, CK1a1 and GSK3b showed the highest specificity for the site when corrected for background activity with ORP4L-S4A. Because of the complexity of the serine/proline-rich site, we did not determine which serine(s) in ORP4L were phosphorylated by candidate kinases. We conclude that phosphorylation of a unique serine/proline motif in the ORD induces a conformation change in ORP4L that enhances interaction with vimentin and cholesterol extraction from membranes.

MAPK8 (Mitogen-activated protein kinase 8) up-regulates the activity of [this protein] by phosphorylation.
  Evidence (PMID 30925160): CK1a1, JNK1 and CDK1 had the highest site-specific activity for ORP4L, while CDK1, GSK3a, CK1a1 and GSK3b showed the highest specificity for the site when corrected for background activity with ORP4L-S4A. Because of the complexity of the serine/proline-rich site, we did not determine which serine(s) in ORP4L were phosphorylated by candidate kinases. We conclude that phosphorylation of a unique serine/proline motif in the ORD induces a conformation change in ORP4L that enhances interaction with vimentin and cholesterol extraction from membranes.

Regulated entity: OSBP2
Identifier: Q969R2
Protein name: Oxysterol-binding protein 2